Complex: Pyruvate dehydrogenase complex
Organism: Bos taurus
Source: CORUM 5.0

Subunits:
- DLAT
- DLD
- PDHA1
- PDHB
- PDHX